# solute carrier family 30 (zinc transporter), member 5/7
KEGG ortholog K14692
Symbol: SLC30A5_7, ZNT5_7, MTP, MSC2

Diseases:
- Bone marrow failure syndrome (H02529)

Functional classification:
- KEGG Orthology (KO) > Brite Hierarchies > Protein families: signaling and cellular processes > Transporters
- Transporters > Solute carrier family (SLC) > SLC30: Zinc efflux transporter

Genes in model organisms:
- Homo sapiens (human): SLC30A7, SLC30A5
- Mus musculus (house mouse): Slc30a7, Slc30a5
- Drosophila melanogaster (fruit fly): ZnT86D
- Caenorhabditis elegans (nematode): slc-30A5
- Saccharomyces cerevisiae (budding yeast): MSC2
- Arabidopsis thaliana (thale cress): AT2G04620, AT3G12100
- Rattus norvegicus (rat): Slc30a5, Slc30a7
- Danio rerio (zebrafish): slc30a7, slc30a5
- Schizosaccharomyces pombe (fission yeast): cis4
- Oryza sativa japonica (Japanese rice): 4331262, MTP8

Cross-references:
- COG: COG1230
- GO: 0005385
- TC: 2.A.4.4.3 2.A.4.4.5

References:
- Palmiter RD and Huang L. Efflux and compartmentalization of zinc by members of the SLC30 family of solute carriers. Pflugers Arch 447:744-51 (2004) doi:10.1007/s00424-003-1070-7
